Reaction: NADH + H+ + CO2 + 2-Oxobutyrate <-> NAD+ + D-erythro-3-Methylmalate (SABIO-RK)